Srebf2, sterol regulatory element binding factor 2 (Mus musculus)

Lipid-related gene in the LIPID MAPS Proteome Database (LMP006573). Gene ID 20788. UniProt Q3U1N2.

Synonyms: AI608257; SREBP-2; SREBP2; SREBP2gc; bHLHd2; lop13; nuc
Map Location: 15 E1 15
Disruption Phenotype: Death around embryonic day 7-8.
Function: Transcriptional activator required for lipid homeostasis. Regulates transcription of the LDL receptor gene as well as the cholesterol and to a lesser degree the fatty acid synthesis pathway. Binds the sterol regulatory element 1 (SRE-1) (5'-ATCACCCCAC-3') found in the flanking region of the LDRL and HMG-CoA synthase genes.
Ptm: At low cholesterol the SCAP/SREBP complex is recruited into COPII vesicles for export from the ER. In the Golgi complex SREBPs are cleaved sequentially by site-1 and site-2 protease. The first cleavage by site-1 protease occurs within the luminal loop, the second cleavage by site-2 protease occurs within the first transmembrane domain and releases the transcription factor from the Golgi membrane. Apoptosis triggers cleavage by the cysteine proteases caspase-3 and caspase-7 (By similarity).
Ptm: Phosphorylated by AMPK, leading to suppress protein processing and nuclear translocation, and repress target gene expression.
Similarity: Contains 1 bHLH (basic helix-loop-helix) domain.
Subcellular Location: Endoplasmic reticulum membrane ; Multi-pass membrane protein . Golgi apparatus membrane ; Multi-pass membrane protein . Cytoplasmic vesicle, COPII-coated vesicle membrane ; Multi-pass membrane protein . Note=Moves from the endoplasmic reticulum to the Golgi in the absence of sterols.
Subcellular Location: Processed sterol regulatory element-binding protein 2: Nucleus {ECO:0000250 UniProtKB:Q12772, ECO:0000255 PROSITE-ProRule:PRU00981}.
Subunit: Forms a tight complex with SCAP in the ER membrane. Efficient DNA binding of the soluble transcription factor fragment requires dimerization with another bHLH protein (By similarity). Interacts with LMNA. Component of SCAP/SREBP complex composed of SREBF2, SCAP and RNF139; the complex hampers the interaction between SCAP and SEC24B, thereby reducing SREBF2 proteolytic processing. Interacts (via C-terminal domain) with RNF139 (By similarity).
GO function: DNA binding (IDA); E-box binding (IEA); RNA polymerase II core promoter proximal region sequence-specific DNA binding (IEA); sequence-specific DNA binding transcription factor activity (IDA); transcription regulatory region DNA binding (IDA)
GO process: cholesterol metabolic process (IEA); negative regulation of cholesterol efflux (IEA); positive regulation of cholesterol storage (IEA); positive regulation of transcription from RNA polymerase II promoter (IDA); regulation of cholesterol homeostasis (IGI); regulation of lipid transport by negative regulation of transcription from RNA polymerase II promoter (IEA); regulation of transcription, DNA-templated (IDA); response to low-density lipoprotein particle (IEA); transcription, DNA-templated (IEA)
GO component: cytoplasm (IDA); cytoplasmic vesicle (IEA); Golgi apparatus (IEA); membrane (IDA); nucleolus (IEA); nucleoplasm (TAS); nucleus (IDA); SREBP-SCAP-Insig complex (IEA)
Domains: Immunoglobulin/major histocompatibility complex, conserved site; Myc-type, basic helix-loop-helix (bHLH) domain